ROBO4
Type: protein
Organism: Homo sapiens
Identifier: Q8WZ75
Protein name: Roundabout homolog 4

Curated causal relations that act on it:
- SLIT2 (Slit homolog 2 protein) up-regulates ROBO4 by binding.
  Evidence (PMID 12941633; Homo sapiens, neuron): We show that robo4 binds slit and inhibits cellular migration in a heterologous expression system, analogous to the role of known robo receptors in the nervous system.